Putidaredoxin (cpd12015) in ModelSEED biochemistry

KEGG C02069

Consumed in:
- O2 + D-Camphor + Putidaredoxin <=> H2O + (+)-exo-5-Hydroxycamphor + Oxidized putidaredoxin (rxn06496, EC 1.14.15.1)
- O2 + D-Camphor + Putidaredoxin <=> H2O + Oxidized putidaredoxin + (+)-6-endo-Hydroxycamphor (rxn39983, EC 1.14.15.10)
- NAD + Putidaredoxin <=> NADH + H+ + Oxidized putidaredoxin (rxn39984, EC 1.18.1.5)